Caption: Summary of the effects of light on retinal metabolism. A, in darkness 3′:5′ cGMP is not rapidly hydrolyzed to 5′-GMP. Low 5′-GMP activities allow maximal activity of enzymes in the purine synthesis pathway. It also is possible that darkness favors breakdown of mRNA, which would also increase the concentrations of pyrimidines and purines (not shown). B, light stimulates hydrolysis of cGMP to 5′-GMP, which then inhibits multiple steps in purine synthesis to cause accumulation of ribose 5-phosphate (R5P) and depletion of downstream purines. Some of the increase in ribose 5-P may also reflect stimulation of pentose phosphate pathway activity. C, cytosolic [Ca2+]f is greater in the dark than in light. Ca2+ stimulates AGC1 to exchange aspartate out of mitochondria. Ca2+ also enters mitochondria where it lowers the Km of dehydrogenases to stimulate flux through the TCA cycle. D, light lowers [Ca2+]f. Both AGC1 and matrix dehydrogenase activities decrease. Pyr, pyruvate; Cit, citrate; PRPP, phosphoribosyl pyrophosphate; 5PRA, phosphoribosyl amine.
Paper: Phototransduction Influences Metabolic Flux and Nucleotide Metabolism in Mouse Retina. Jianhai Du, et al. J Biol Chem. 2016 Feb 26;291(9):4698-4710. PMC4813492, FIGURE 12
Pathway figure: Summary of the effects of light on retinal metabolism
